Pathway: UMP biosynthesis via salvage pathway
Organism: Cutibacterium acnes (strain DSM 16379 / KPA171202) (Propionibacterium acnes)

Class: Pyrimidine metabolism

Sub-pathway: UMP from uracil
Step 1 of 1: Uracil phosphoribosyltransferase, gene upp (PPA2184), UniProt Q6A5S3, EC 2.4.2.9
  UMP + diphosphate = 5-phospho-alpha-D-ribose 1-diphosphate + uracil [RHEA:13017]
  Cofactors: Mg(2+)
  Regulation: Allosterically activated by GTP.
  Function: Catalyzes the conversion of uracil and 5-phospho-alpha-D-ribose 1-diphosphate (PRPP) to UMP and diphosphate.
  Evidence for the pathway: by sequence model
